Reaction: CO2 (MNXM13) + phosphatidylethanolamine dioctadecanoyl (MNXM733923) = phosphatidylserine dioctadecanoyl (MNXM740002)
Not balanced or not checked.

The same reaction in each source database:
- ModelSEED: 2 H+ + phosphatidylserine dioctadecanoyl = CO2 + phosphatidylethanolamine dioctadecanoyl

Names: Phosphatidylserine decarboxylase (n-C18:0); PSD180; phosphatidylserine decarboxylase
EC numbers: 4.1.1.65 (phosphatidylserine decarboxylase)
Source identifiers: ModelSEED rxn09202
MetaNetX MNXR146147
